FOXQ1: innate immunity interactions
Curated in InnateDB. Organism: Homo sapiens.

FOXQ1 interacts with CDH1 (physical association; CDH1 dna). chromatin immunoprecipitation assay, epithelial cell, cervical cancer cell line, PMID 25287361
FOXQ1 interacts with CDH2 (physical association; CDH2 dna). chromatin immunoprecipitation assay, epithelial cell, cervical cancer cell line, PMID 25287361